Pathway: glycerophospholipid metabolism
Organism: Stenotrophomonas maltophilia (strain R551-3)

Class: Membrane lipid metabolism

Member: Glycerol-3-phosphate dehydrogenase [NAD(P)+], gene gpsA (Smal_0136), UniProt B4SSF9, EC 1.1.1.94
  dihydroxyacetone phosphate + NADH + H(+) => sn-glycerol 3-phosphate + NAD(+) [RHEA:11092]
  dihydroxyacetone phosphate + NADPH + H(+) => sn-glycerol 3-phosphate + NADP(+) [RHEA:11096]
  Location: Cytoplasm
  Function: Catalyzes the reduction of the glycolytic intermediate dihydroxyacetone phosphate (DHAP) to sn-glycerol 3-phosphate (G3P), the key precursor for phospholipid synthesis.
  Evidence for the pathway: by sequence model
